3,6-Dichlorocatechol (cpd04369) in ModelSEED biochemistry

formula C6H4Cl2O2, charge 0, mass 178.0; SMILES Oc1c(Cl)ccc(Cl)c1O; InChIKey OLCABUKQCUOXNU-UHFFFAOYSA-N

Synonyms: 3,6-dichloro-1,2-benzenediol; 3,6-dichloro-1,2-dihydroxybenzene; 3,6-dichloro-2-hydroxyphenolate; 3,6-dichloropyrocatechol

KEGG C07094; MetaCyc 36-DICHLOROCATECHOL; ChEBI 77767

Formed in:
- NAD + 3,6-Dichloro-cis-1,2-dihydroxycyclohexa-3,5-diene => NADH + ADP + 3,6-Dichlorocatechol (rxn31701, EC 1.3.1.-)
Consumed in:
- NADH + H+ + 3,6-Dichlorocatechol => NAD + 3,6-Dichloro-cis-1,2-dihydroxycyclohexa-3,5-diene (rxn03698, EC 1.3.1.-)
- O2 + 3,6-Dichlorocatechol => 2 H+ + 2,5-Dichloro-cis,cis-muconate (rxn03709, EC 1.13.11.-)